Reaction: a (6Z)-3-oxooctadec-6-enoyl-[acp] + CO2 + ACP = O-[S-(4Z)-hexadecenoylpantetheine-4'-phosphoryl]serine residue + Malonyl-acyl-carrierprotein-
Not balanced or not checked.
Compounds:
- a (6Z)-3-oxooctadec-6-enoyl-[acp] (MNXM10101; metacycM:3-oxo-petroselinoyl-ACPs), C32H55N3O10PS*2, charge -1, SMILES [*]N[C@@H](COP(=O)([O-])OCC(C)(C)[C@@H](O)C(=O)NCCC(=O)NCCSC(=O)CC(=O)CC/C=C\CCCCCCCCCCC)C([*])=O
- CO2 (MNXM13; chebi:16526), CO2, charge 0, SMILES O=C=O
- ACP (MNXM740696; seedM:cpd11493)
- O-[S-(4Z)-hexadecenoylpantetheine-4'-phosphoryl]serine residue (MNXM11329; chebi:85919), C30H53N3O9PS*2, charge -1, SMILES [*]N[C@@H](COP(=O)([O-])OCC(C)(C)[C@@H](O)C(=O)NCCC(=O)NCCSC(=O)CC/C=C\CCCCCCCCCCC)C([*])=O
- Malonyl-acyl-carrierprotein- (MNXM731940; seedM:cpd11492)

The same reaction in each source database:
- ModelSEED: 2 H+ + Malonyl-acyl-carrierprotein- + Delta4-hexadecenoyl-ACPs = CO2 + ACP + 3-oxo-petroselinoyl-ACPs

Names: RXN-8391.c; RXN-8391.d

Source identifiers: ModelSEED rxn24887, ModelSEED rxn24888
MetaNetX MNXR177213
